# NAD-dependent protein deacetylase SIR2
KEGG ortholog K11121
Symbol: SIR2
EC: 2.3.1.286

## Reactions catalysed
  NAD+ + Histone N6-acetyl-L-lysine + H2O <=> Nicotinamide + Histone-L-lysine + O-Acetyl-ADP-ribose + H+ (R10633)
  NAD+ + Protein N6-acetyl-L-lysine + H2O <=> Nicotinamide + Protein lysine + O-Acetyl-ADP-ribose + H+ (R10634)

## Pathways
  Nicotinate and nicotinamide metabolism (map00760)
  Metabolic pathways (map01100)
  Longevity regulating pathway - multiple species (map04213)

## Functional classification
  KEGG Orthology (KO) > Brite Hierarchies > Protein families: genetic information processing > DNA replication proteins
  KEGG Orthology (KO) > Brite Hierarchies > Protein families: genetic information processing > Chromosome and associated proteins
  Enzymes > 2. Transferases > 2.3  Acyltransferases > 2.3.1  Transferring groups other than aminoacyl groups > 2.3.1.286  protein acetyllysine N-acetyltransferase
  DNA replication proteins > Eukaryotic type > DNA Replication Termination Factors > Telomere proteins > SIR proteins
  Chromosome and associated proteins > Eukaryotic type > Histone modification proteins > Sir proteins

## Genes in model organisms
  Saccharomyces cerevisiae (budding yeast): SIR2, HST4, HST1, HST3, HST2
  Schizosaccharomyces pombe (fission yeast): hst2, hst4, sir2

## Cross-references
  COG: COG0846
  GO: 0034979

## References
  Shankaranarayana GD et al. Sir2 regulates histone H3 lysine 9 methylation and heterochromatin assembly in fission yeast. Curr Biol 13:1240-6 (2003) doi:10.1016/S0960-9822(03)00489-5
  Celic I et al. The sirtuins hst3 and Hst4p preserve genome integrity by controlling histone h3 lysine 56 deacetylation. Curr Biol 16:1280-9 (2006) doi:10.1016/j.cub.2006.06.023
  Borra MT et al. Substrate specificity and kinetic mechanism of the Sir2 family of NAD+-dependent histone/protein deacetylases. Biochemistry 43:9877-87 (2004) doi:10.1021/bi049592e
